SynGO synapse annotation of Cplx2
GO-CAM causal activity model. Organism: Rattus norvegicus.
Rationale: Pre-embedding immuno-EM indicates immunoreactivity for Complexin-2 in axon terminals (vesicles, plasma membrane) and it filled the axoplasm in a varying degree in different synapse types and brain regions. EM localization indicates that a larger proportion of the protein may be associated to membranes (in comparison to the subcellular fractionation, where most of the synaphins are in the soluble, cytosolic fraction - Referenced to SynGO annotation #577 ). monoclonal antibodies (mAbs) specific to synaphin 1 (12C5) were generated in the study. No KO control. 31/5/2017 Pim - Authors state: "Immunoreactivity is present in many axon terminals (at), in which labeling is associated with synaptic vesicles and the plasma membrane.". Experimental description: Wistar female rats at the age of two months were anesthetized...

Annotated activities:
1. activity of Cplx2 [electron microscopy, immunodetection assay: PMID 10430466]
   occurs in: presynapse (part of cerebellum) [PMID 10430466]

2. activity of Cplx2 [electron microscopy, immunodetection assay: PMID 10430466]
   occurs in: presynapse (part of neocortex) [PMID 10430466]

Gene products: Cplx2